Tec-Campos2020 - Azotobacter vinelandii DJ metabolism (BioModels MODEL2204190001): Reactions with no subsystem (part 5 of 9)
Organism: Azotobacter vinelandii
1336 reactions and 902 genes.

- D-erythro-1-(Imidazol-4-yl)glycerol 3-phosphate => H2O + 3-(Imidazol-4-yl)-2-oxopropyl phosphate in the cytosol. Imidazoleglycerol-phosphate dehydratase (EC 4.2.1.19), encoded by Avin_04590.
- L-Aspartate + ATP + L-Glutamine + H2O => H+ + Diphosphate + L-Glutamate + L-Asparagine + AMP in the cytosol. Asparagine synthase (glutamine-hydrolysing) (EC 6.3.5.4), encoded by Avin_34560.
- H2O + L-Asparagine => L-Aspartate + Ammonium in the cytosol. L-asparaginase (EC 3.5.1.1, 3.5.1.38, 3.5.5.4), encoded by Avin_01180.
- L-Aspartate => Ammonium + Fumarate in the cytosol. L-aspartase (EC 4.3.1.1), encoded by Avin_27180 or Avin_34880.
- L-Aspartate + IMP + GTP => 2 H+ + Phosphate + GDP + N6-(1,2-Dicarboxyethyl)-AMP in the cytosol. Adenylosuccinate synthase (EC 6.3.4.4), encoded by Avin_07600.
- L-Aspartate + Ammonium + ATP => H+ + Diphosphate + L-Asparagine + AMP in the cytosol. Asparagine synthetase (EC 6.3.1.1, 6.3.5.4), encoded by Avin_34960.
- H+ + L-Aspartate => Beta-Alanine + CO2 in the cytosol. Aspartate 1-decarboxylase (EC 4.1.1.11, 4.1.1.15), encoded by Avin_42730.
- Beta-Alanine + ATP + (R)-Pantoate => H+ + (R)-Pantothenate + Diphosphate + AMP in the cytosol. Pantoate---beta-alanine ligase (EC 6.3.2.1), encoded by Avin_42710.
- L-Aspartate + ATP <=> ADP + 4-Phospho-L-aspartate in the cytosol. Aspartate kinase (EC 2.7.2.4), encoded by Avin_34450 or Avin_39490.
- L-Aspartate 4-semialdehyde + Phosphate + NADP+ <=> H+ + NADPH + 4-Phospho-L-aspartate in the cytosol. Aspartate-semialdehyde dehydrogenase (EC 1.2.1.11), encoded by Avin_34250.
- 5-amino-1-(5-phospho-D-ribosyl)imidazole-4-carboxylate + L-Aspartate + ATP => H+ + ADP + Phosphate + (S)-2-[5-Amino-1-(5-phospho-D-ribosyl)imidazole-4-carboxamido]succinate in the cytosol. Phosphoribosylaminoimidazolesuccinocarboxamide synthase (EC 6.3.2.6), encoded by Avin_35320.
- L-Aspartate + Ubiquinone-8 => H+ + Ubiquinol-8 + Iminoaspartate in the cytosol. L-aspartate oxidase, encoded by Avin_13650.
- L-Aspartate + Menaquinone 8 => H+ + Iminoaspartate + Menaquinol 8 in the cytosol. L-aspartate oxidase, encoded by Avin_13650.
- L-Aspartate + O2 => H+ + Hydrogen peroxide + Iminoaspartate in the cytosol. L-aspartate oxidase (EC 1.4.3.16), encoded by Avin_13650.
- L-Aspartate + ATP + TRNA(Asp) => Diphosphate + AMP + L-Aspartyl-tRNA(Asp) in the cytosol. Aspartyl-tRNA synthetase (EC 6.1.1.12, 6.1.1.23), encoded by Avin_36730.
- NAD+ + L-Aspartate => 2 H+ + Iminoaspartate + NADH in the cytosol. L-aspartate oxidase (EC 1.4.1.21), encoded by Avin_13650.
- L-Aspartate + O2 + H2O => Ammonium + Hydrogen peroxide + Oxaloacetate in the cytosol. L-aspartate oxidase (EC 1.4.3.16, 1.4.3.2), encoded by Avin_13650.
- Oxaloacetate + GTP => Phosphoenolpyruvate + GDP + CO2 in the cytosol. Phosphoenolpyruvate carboxykinase (GTP) (EC 4.1.1.32), encoded by Avin_05450.
- Phosphoenolpyruvate + H+ + GDP => GTP + Pyruvate in the cytosol. Pyruvate kinase(3) (EC 2.7.1.40), encoded by Avin_22190 or Avin_27240 or Avin_38410 or Avin_43370 or Avin_49990 or Avin_51330.
- L-Aspartate + ATP + TRNA Asn => Diphosphate + AMP + L-Aspartyl-tRNA(Asn) in the cytosol. Aspartyl-tRNA synthetase (Asn) (EC 6.1.1, 6.1.1.12, 6.1.1.23), encoded by Avin_35470.
- ATP + L-Glutamine + H2O + L-Aspartyl-tRNA(Asn) => 2 H+ + ADP + Phosphate + L-Glutamate + L-Asparaginyl-tRNA(Asn) in the cytosol. Aspartyl-tRNA(Asn) amidotransferase (EC 6.3.5.6), encoded by Avin_12610.
- 4 ATP + 4 L-Glutamine + 4 H2O + Adenosyl cobyrinate diamide => 4 H+ + 4 ADP + 4 Phosphate + 4 L-Glutamate + Adenosyl-cobyric acid in the cytosol. Adenosylcobyric acid synthase (glutamine-hydrolysing) (EC 6.3.5.10), encoded by Avin_33080.
- ATP + Adenosyl-cobyric acid + D-1-Aminopropan-2-ol O-phosphate => H+ + ADP + Phosphate + Adenosyl cobinamide phosphate in the cytosol. Adenosylcobinamide-phosphate synthase (EC 6.3.1.10), encoded by Avin_32700 or Avin_32850.
- ATP + 1-Aminopropan-2-ol + Adenosyl-cobyric acid => H+ + ADP + Phosphate + Adenosyl cobinamide in the cytosol. Adenosylcobinamide-phosphate synthase (EC 6.3.1.10), encoded by Avin_32700 or Avin_32850.
- ATP + L-Glutamine + TRNA(Gln) => Diphosphate + AMP + L-Glutaminyl-tRNA(Gln) in the cytosol. Glutaminyl-tRNA synthetase (EC 6.1.1.18), encoded by Avin_23520.
- L-Glutamine + H2O => Ammonium + L-Glutamate in the cytosol. Glutaminase (EC 1.4.1.13, 1.4.7.1, 3.5.1.2), encoded by Avin_07280.
- N2-Succinyl-L-glutamate 5-semialdehyde + NAD+ + H2O => 2 H+ + N2-Succinyl-L-glutamate + NADH in the cytosol. Succinylglutamic semialdehyde dehydrogenase (EC 1.2.1.71), encoded by Avin_08000 or Avin_08700 or Avin_09230 or Avin_10710 or Avin_13860 or Avin_18040 or Avin_31740 or Avin_47960 or Avin_48890 or Avin_50050.
- ATP + Bicarbonate + 3-Methylbut-2-enoyl-CoA => H+ + ADP + Phosphate + 3-Methylglutaconyl-CoA in the cytosol. Methylcrotonoyl-CoA carboxylase (EC 6.4.1.4), encoded by Avin_49520 and Avin_49550.
- H2O + 3-Methylglutaconyl-CoA <=> Hydroxymethylglutaryl CoA in the cytosol. Methylglutaconyl-CoA hydratase (EC 4.2.1.18), encoded by Avin_49530.
- Hydroxymethylglutaryl CoA => Acetyl-CoA + Acetoacetate in the cytosol. Hydroxymethylglutaryl-CoA lyase (EC 4.1.3.4), encoded by Avin_25990 or Avin_49510.
- L-Arginine + ATP + TRNA(Arg) => Diphosphate + AMP + L-Arginyl-tRNA(Arg) in the cytosol. Arginyl-tRNA synthetase (EC 6.1.1.19), encoded by Avin_45360.
- H+ + Ornithine => Putrescine + CO2 in the cytosol. Ornithine Decarboxylase (EC 4.1.1.17), encoded by Avin_12210 or Avin_29240.
- H+ + NADPH + Succinyl-CoA <=> NADP+ + CoA + Succinic semialdehyde in the cytosol. Succinyl-coA reductase (NADPH) (EC 1.2.1.76), encoded by Avin_32220 or Avin_49080.
- NAD+ + H2O + Succinic semialdehyde => 2 H+ + Succinate + NADH in the cytosol. Succinate-semialdehyde dehydrogenase (NAD) (EC 1.2.1.16, 1.2.1.24), encoded by Avin_18440 or Avin_32220 or Avin_49080.
- NADP+ + H2O + Succinic semialdehyde => 2 H+ + Succinate + NADPH in the cytosol. Succinate-semialdehyde dehydrogenase (NADP) (EC 1.2.1.16, 1.2.1.79), encoded by Avin_32220 or Avin_49080.
- H+ + NADH + Succinic semialdehyde <=> NAD+ + Gamma-hydroxybutyrate in the cytosol. Gamma-hydroxybutyrate dehydrogenase (NADH) (EC 1.1.1.61), encoded by Avin_10680 or Avin_43390.
- L-Histidinol phosphate + H2O => Phosphate + L-Histidinol in the cytosol. Histidinol-phosphatase (EC 3.1.3.15), encoded by Avin_04590.
- 2 NAD+ + H2O + L-Histidinol => 3 H+ + L-Histidine + 2 NADH in the cytosol. Histidinol dehydrogenase (EC 1.1.1.23), encoded by Avin_12930.
- L-Histidine <=> Ammonium + Urocanate in the cytosol. Histidase r (EC 4.3.1.3), encoded by Avin_26290.
- H2O + Urocanate => 4-Imidazolone-5-propanoate in the cytosol. Urocanase (EC 4.2.1.49), encoded by Avin_26180.
- H2O + 4-Imidazolone-5-propanoate => H+ + N-Formimidoyl-L-glutamate in the cytosol. Imidazolonepropionase (EC 3.5.2, 3.5.2.7), encoded by Avin_26160.
- ATP + L-Histidine + TRNA(His) => Diphosphate + AMP + L-Histidyl-tRNA(His) in the cytosol. Histidyl-tRNA synthetase (EC 6.1.1.21), encoded by Avin_40280.
- H+ + UTP + D-Glucose 1-phosphate => Diphosphate + UDPglucose in the cytosol. UTP-glucose-1-phosphate uridylyltransferase (irreversible) (EC 2.7.7.64, 2.7.7.9), encoded by Avin_24990.
- UDPglucose <=> UDPgalactose in the cytosol. UDPglucose 4-epimerase (EC 5.1.3.2), encoded by Avin_44740.
- UDPglucose + Alpha-D-Galactose 1-phosphate <=> UDPgalactose + D-Glucose 1-phosphate in the cytosol. UDPglucose--hexose-1-phosphate uridylyltransferase (EC 2.7.7.12), encoded by Avin_24990.
- Phosphate + Maltohexaose <=> D-Glucose 1-phosphate + Maltopentaose in the cytosol. Maltodextrin phosphorylase (maltohexaose) (EC 2.4.1.1), encoded by Avin_45650.
- Phosphate + Maltoheptaose <=> D-Glucose 1-phosphate + Maltohexaose in the cytosol. Maltodextrin phosphorylase (maltoheptaose) (EC 2.4.1.1), encoded by Avin_45650.
- Phosphate + Maltopentaose <=> D-Glucose 1-phosphate + Maltotetraose in the cytosol. Maltodextrin phosphorylase (maltopentaose) (EC 2.4.1.1), encoded by Avin_45650.
- D-Glucose 1-phosphate <=> D-Glucose 6-phosphate in the cytosol. Phosphoglucomutase (EC 5.4.2.2, 5.4.2.5, 5.4.2.8), encoded by Avin_04670 or Avin_27440.
- UDPglucose + D-Glucose 6-phosphate => H+ + Alpha,alpha'-Trehalose 6-phosphate + UDP in the cytosol. Alpha,alpha-trehalose-phosphate synthase (UDP-forming) (EC 2.4.1.15), encoded by Avin_42390.
- H2O + Alpha,alpha'-Trehalose 6-phosphate => D-Glucose + D-Glucose 6-phosphate in the cytosol. Trehalose-6-phosphate hydrolase (EC 3.2.1.122, 3.2.1.93), encoded by Avin_08330.
- NADP+ + D-Glucose 6-phosphate <=> H+ + 6-phospho-D-glucono-1,5-lactone + NADPH in the cytosol. Glucose 6-phosphate dehydrogenase (EC 1.1.1.363, 1.1.1.49), encoded by Avin_02020 or Avin_16620 or Avin_17630 or Avin_27260.
- H2O + 6-phospho-D-glucono-1,5-lactone => H+ + 6-Phospho-D-gluconate in the cytosol. 6-phosphogluconolactonase (EC 3.1.1.31), encoded by Avin_15450 or Avin_17560.
- 6-Phospho-D-gluconate => H2O + 2-Dehydro-3-deoxy-D-gluconate 6-phosphate in the cytosol. 6-phosphogluconate dehydratase (EC 4.2.1.12), encoded by Avin_15680 or Avin_27280.
- 2-Dehydro-3-deoxy-D-gluconate 6-phosphate => Glyceraldehyde 3-phosphate + Pyruvate in the cytosol. 2-dehydro-3-deoxy-phosphogluconate aldolase (EC 4.1.2.14, 4.1.2.55), encoded by Avin_15720 or Avin_27250 or Avin_34340.
- 6-Phospho-D-gluconate + NADP+ => D-Ribulose 5-phosphate + NADPH + CO2 in the cytosol. Phosphogluconate dehydrogenase (EC 1.1.1.351, 1.1.1.44), no gene assigned.
- D-Ribulose 5-phosphate => H+ + 3,4-dihydroxy-2-butanone 4-phosphate + Formate in the cytosol. 3,4-Dihydroxy-2-butanone-4-phosphate synthase (EC 4.1.99.12), encoded by Avin_06740 or Avin_43690.
- 4-(1-D-Ribitylamino)-5-aminouracil + 3,4-dihydroxy-2-butanone 4-phosphate => 6,7-Dimethyl-8-(1-D-ribityl)lumazine + Phosphate + 2 H2O in the cytosol. Riboflavin synthase (EC 2.5.1.78, 2.5.1.9), encoded by Avin_06750.
- 2 6,7-Dimethyl-8-(1-D-ribityl)lumazine => 4-(1-D-Ribitylamino)-5-aminouracil + Riboflavin in the cytosol. Riboflavin synthase (EC 2.5.1.9), encoded by Avin_06730.
- ATP + Riboflavin => H+ + ADP + FMN in the cytosol. Riboflavin kinase (EC 2.7.1.26), encoded by Avin_11770.
- H2O + FMN => Phosphate + Riboflavin in the cytosol. Acid phosphatase (FMN) (EC 3.1.3.102, 3.1.3.2), encoded by Avin_31130.
- H+ + Riboflavin + NADPH => NADP+ + Reduced riboflavin in the cytosol. Flavin reductase (EC 1.5.1.30, 1.5.1.41), encoded by Avin_47280 or Avin_40050.
- 2 Fe(III)hydroxamate + Reduced riboflavin => 2 H+ + 2 Fe(III)hydoxamate, unloaded + 2 Fe2+ + Riboflavin in the cytosol. Fe(III)hydroxamate reductase, no gene assigned.
- Fe2+ + Sirohydrochlorin => 3 H+ + Siroheme in the cytosol. Sirohydrochlorin ferrochelatase (EC 4.99.1.4), encoded by Avin_23340 or Avin_28170.
- 2 IscS with bound sulfur + FADH2 + 2 Fe2+ + IscU scaffold protein => 6 H+ + IscU with bound [2Fe-2S] cluster + 2 IscS sulfur acceptor protein + FAD in the cytosol. ISC [2Fe-2S] Synthesis, encoded by Avin_01630 or (Avin_40400 and Avin_01620) or Avin_40390.
- 4 H+ + IscU with bound [2Fe-2S] cluster => [2Fe-2S] iron-sulfur cluster + IscU scaffold protein in the cytosol. ISC [2Fe-2S] Transfer, encoded by Avin_01620 or (Avin_40390 and Avin_40380).
- 2 IscS with bound sulfur + IscU with bound [2Fe-2S] cluster + FADH2 + 2 Fe2+ => 6 H+ + IscU with two bound [2Fe-2S] clusters + 2 IscS sulfur acceptor protein + FAD in the cytosol. ISC [2Fe-2S] Synthesis II, encoded by Avin_01630 or (Avin_40400 and Avin_01620) or Avin_40390.
- 2 H+ + FADH2 + IscU with two bound [2Fe-2S] clusters => IscU with bound [4Fe-4S] cluster + FAD in the cytosol. ISC [4Fe-4S] Reduction, encoded by Avin_01620 or Avin_40390.
- 4 H+ + IscU with bound [4Fe-4S] cluster => IscU scaffold protein + [4Fe-4S] iron-sulfur cluster in the cytosol. ISC [4Fe-4S] Transfer, encoded by Avin_01620 or (Avin_40390 and Avin_40380).
- SufBCD with bound [2Fe-2S] cluster + FADH2 + 2 SufSE with bound sulfur + ATP + 2 Fe2+ + H2O => 7 H+ + ADP + Phosphate + 2 SufSE sulfur acceptor complex + SufBCD with two bound [2Fe-2S] clusters + FAD in the cytosol. SUF [2Fe-2S] Synthesis II, encoded by Avin_16690 or Avin_21000 or (Avin_39100 and Avin_09350 and Avin_44000 and Avin_34840 and Avin_39110).
- FADH2 + 2 SufSE with bound sulfur + ATP + 2 Fe2+ + H2O + SufBCD scaffold complex => 7 H+ + SufBCD with bound [2Fe-2S] cluster + ADP + Phosphate + 2 SufSE sulfur acceptor complex + FAD in the cytosol. SUF [2Fe-2S] Synthesis, encoded by Avin_16690 or Avin_21000 or (Avin_39100 and Avin_09350 and Avin_44000 and Avin_34840 and Avin_39110).
- 4 H+ + SufBCD with bound [2Fe-2S] cluster => SufBCD scaffold complex + [2Fe-2S] iron-sulfur cluster in the cytosol. SUF [2Fe-2S] Transfer, encoded by Avin_34840 and Avin_44000 and Avin_40380 and Avin_09350.
- SufSE with bound sulfur + ATP + H2O + [2Fe-1S] desulfurated iron-sulfur cluster + SufBCD scaffold complex => 5 H+ + SufBCD with bound [2Fe-2S] cluster + ADP + Phosphate + SufSE sulfur acceptor complex in the cytosol. SUF [2Fe-2S] regeneration, encoded by Avin_16690 or Avin_21000 or (Avin_39100 and Avin_39110 and Avin_34840 and Avin_44000 and Avin_09350).
- Reduced riboflavin + 2 Fe-enterobactin => 2 H+ + 2 Fe2+ + Riboflavin + 2 Enterochelin in the cytosol. Fe-enterobactin reduction (Fe(III)-unloading), no gene assigned.
- 3 H2O + Enterochelin => 3 H+ + 3 2,3-dihydroxybenzoylserine in the cytosol. Enterochelin Esterase (EC 3.1.1), no gene assigned.
- 2 Ferrichrome + Reduced riboflavin => 2 H+ + 2 Ferrichrome minus Fe(III) + 2 Fe2+ + Riboflavin in the cytosol. Ferrichrome reductase, no gene assigned.
- Reduced riboflavin + 2 Aerobactin => 2 H+ + 2 Fe2+ + Riboflavin + 2 Aerobactin minus Fe3 in the cytosol. Aerobactin reductase, no gene assigned.
- 2 Generic ferrioxamine-Fe-III + Reduced riboflavin => 2 H+ + 2 Fe2+ + Riboflavin + 2 Ferroxamine minus Fe(3) in the cytosol. Ferroxamine reductase, encoded by Avin_50330 or Avin_50340 or Avin_50350.
- 2 Coprogen + Reduced riboflavin => 2 H+ + 2 Fe2+ + 2 Coprogen unloaded (no Fe(III)) + Riboflavin in the cytosol. Coprogen(Fe(III)) reductase, no gene assigned.
- H+ + ATP + FMN => Diphosphate + FAD in the cytosol. FMN adenylyltransferase (EC 2.7.7.2), encoded by Avin_11770.
- H+ + FMN + NADPH => NADP+ + Reduced FMN in the cytosol. FMN reductase (EC 1.5.1.-, 1.5.1.38, 1.5.1.39), encoded by Avin_30520.
- O2 + Isethionic acid + Reduced FMN => H+ + Sulfite + H2O + FMN + Glycolaldehyde in the cytosol. FMNH2-dependent monooxygenase (EC 1.14.14.5), encoded by Avin_30500 or Avin_43870.
- H+ + FMN + NADH => NAD+ + Reduced FMN in the cytosol. FMN reductase (EC 1.5.1.-, 1.5.1.36, 1.5.1.39), encoded by Avin_30520.
- O2 + Reduced FMN + Ethanesulfonate => H+ + Sulfite + H2O + FMN + Acetaldehyde in the cytosol. FMNH2-dependent monooxygenase (ethanesulfonate), encoded by Avin_30500 or Avin_43870.
- NAD+ + Ethanol <=> H+ + Acetaldehyde + NADH in the cytosol. Alcohol dehydrogenase (ethanol) (EC 1.1.1.1, 1.1.1.71), encoded by Avin_07960.
- NADP+ + H2O + Acetaldehyde => 2 H+ + Acetate + NADPH in the cytosol. Aldehyde dehydrogenase (acetaldehyde, NADP) (EC 1.2.1.-, 1.2.1.4, 1.2.1.5), encoded by Avin_08000 or Avin_18440 or Avin_48030 or Avin_11090.
- NAD+ + H2O + Acetaldehyde => 2 H+ + Acetate + NADH in the cytosol. Aldehyde dehydrogenase (acetaldehyde, NAD) (EC 1.2.1.3, 1.2.1.5), encoded by Avin_08730 or Avin_18440 or Avin_48030.
- O2 + Butanesulfonate + Reduced FMN => H+ + Butanal + Sulfite + H2O + FMN in the cytosol. FMNH2-dependent monooxygenase (butanesulfonate) (EC 1.14.14.5), encoded by Avin_30500 or Avin_43870.
- NAD+ + Butanol <=> H+ + Butanal + NADH in the cytosol. Alcohol dehydrogenase (butanol) (EC 1.1.1, 1.1.1.-), encoded by Avin_07980 or Avin_07980.
- Reduced FMN + 2 Fe(III)hydroxamate => 2 H+ + 2 Fe(III)hydoxamate, unloaded + 2 Fe2+ + FMN in the cytosol. Fe(III)hydroxamate reductase, no gene assigned.
- Sulfoacetate + O2 + Reduced FMN => H+ + Glyoxylate + Sulfite + H2O + FMN in the cytosol. FMNH2-dependent monooxygenase (sulfoacetate), encoded by Avin_30500 or Avin_43870.
- H+ + Glyoxylate + NADPH => Glycolate + NADP+ in the cytosol. Glycolate dehydrogenase (NADP) (EC 1.1.1.79), encoded by Avin_05260 or Avin_26910 or Avin_30550.
- Reduced FMN + 2 Fe-enterobactin => 2 H+ + 2 Fe2+ + FMN + 2 Enterochelin in the cytosol. Fe-enterobactin reduction (Fe(III)-unloading), no gene assigned.
- O2 + Reduced FMN + Methanesulfonate => H+ + Formaldehyde + Sulfite + H2O + FMN in the cytosol. FMNH2-dependent monooxygenase (methanesulfonate) (EC 1.14.14.34, 1.14.14.5, 1.14.14.), encoded by Avin_30500 or Avin_43870.
- NAD+ + Methanol <=> H+ + Formaldehyde + NADH in the cytosol. Alcohol dehydrogenase (methanol) (EC 1.1.1.244), encoded by Avin_07980.
- 2 Ferrichrome + Reduced FMN => 2 H+ + 2 Ferrichrome minus Fe(III) + 2 Fe2+ + FMN in the cytosol. Ferrichrome reductase, no gene assigned.
- Reduced FMN + 2 Aerobactin => 2 H+ + 2 Fe2+ + FMN + 2 Aerobactin minus Fe3 in the cytosol. Aerobactin reductase, no gene assigned.
- 2 Generic ferrioxamine-Fe-III + Reduced FMN => 2 H+ + 2 Fe2+ + FMN + 2 Ferroxamine minus Fe(3) in the cytosol. Ferroxamine reductase, encoded by Avin_50330 or Avin_50340 or Avin_50350.
- 2 Coprogen + Reduced FMN => 2 H+ + 2 Fe2+ + 2 Coprogen unloaded (no Fe(III)) + FMN in the cytosol. Coprogen(Fe(III)) reductase, no gene assigned.
- Dihydroneopterin <=> 6-hydroxymethyl dihydropterin + Glycolaldehyde in the cytosol. Dihydroneopterin aldolase reversible (EC 4.1.2.25), encoded by Avin_46950.
- ATP + 6-hydroxymethyl dihydropterin => H+ + 6-hydroxymethyl-dihydropterin pyrophosphate + AMP in the cytosol. 6-hydroxymethyl-dihydropterin pyrophosphokinase (EC 2.7.6.3), encoded by Avin_42700.
- D-Ribulose 5-phosphate <=> D-Arabinose 5-phosphate in the cytosol. Arabinose-5-phosphate isomerase (EC 5.3.1.13), encoded by Avin_12840 or Avin_12840.
- D-Ribulose 5-phosphate <=> D-Xylulose 5-phosphate in the cytosol. Ribulose 5-phosphate 3-epimerase (EC 5.1.3.1), encoded by Avin_46660.
- Alpha-D-Ribose 5-phosphate <=> D-Ribulose 5-phosphate in the cytosol. Ribose-5-phosphate isomerase (EC 5.3.1.6), encoded by Avin_22160 or Avin_48280 or Avin_22120.
- ATP + D-Glucose => H+ + ADP + D-Glucose 6-phosphate in the cytosol. Hexokinase (D-glucose:ATP) (EC 2.7.1.1, 2.7.1.2), encoded by Avin_04130.
- H2O + Alpha,alpha'-Trehalose 6-phosphate => Phosphate + Trehalose in the cytosol. Trehalose-phosphatase (EC 3.1.3.12), encoded by Avin_42400.
- Trehalose <=> Maltose in the cytosol. Maltose trehalose isomerase (EC 5.4.99.16), encoded by Avin_28000.
- Maltose + Maltotriose => D-Glucose + Maltotetraose in the cytosol. Amylomaltase (maltotriose) (EC 2.4.1.25), encoded by Avin_24770.
- Maltose + Maltotetraose => D-Glucose + Maltopentaose in the cytosol. Amylomaltase (maltotetraose) (EC 2.4.1.25), encoded by Avin_24770.
- Maltose + Maltopentaose => D-Glucose + Maltohexaose in the cytosol. Amylomaltase (maltopentaose) (EC 2.4.1.25), encoded by Avin_24770.
- Maltose + Maltohexaose => D-Glucose + Maltoheptaose in the cytosol. Amylomaltase (maltohexaose) (EC 2.4.1.25), encoded by Avin_24770.
- 2 NAD+ + UDPglucose + H2O => 3 H+ + 2 NADH + UDP-D-glucuronate in the cytosol. UDPglucose 6-dehydrogenase (EC 1.1.1.22), encoded by Avin_12150 or Avin_27790 or Avin_29960.
- NAD+ + UDPgalacturonate <=> 2 H+ + NADH + UDP-D-glucuronate in the cytosol. UDP-galacturonate 4-epimerase, encoded by Avin_05410.
- Inner core oligosaccharide lipid A (E coli) + UDPglucose => H+ + Glucosyl-inner core oligosaccharide lipid A + UDP in the cytosol. Glucosyltransferase I (LPS core synthesis), encoded by Avin_44840.
- Glucosyl-galactosyl-glucosyl-inner core oligosaccharide lipid A + UDPglucose => H+ + Glucosyl-glucosyl-galactosyl-glucosyl-inner core oligosaccharide lipid A + UDP in the cytosol. Glucosyltransferase III (LPS core synthesis), encoded by Avin_44680 or Avin_44710 or Avin_44740.
- UDPglucose + Galactosyl-glucosyl-inner core oligosaccharide lipid A => H+ + Glucosyl-galactosyl-glucosyl-inner core oligosaccharide lipid A + UDP in the cytosol. Glucosyltransferase II (LPS core synthesis), encoded by Avin_44680 or Avin_44770.
- UDPglucose + Undecaprenyl phosphate <=> UMP + Undecaprenol-diphosphate-glucose in the cytosol. Undecaprenyl-phosphate glucose phosphotransferase, encoded by Avin_16230.
- UMP + ATP <=> ADP + UDP in the cytosol. UMP kinase (EC 2.7.4.14, 2.7.4.22, 2.7.4.4), encoded by Avin_15860 or Avin_38970.
- UTP + H2O => H+ + UMP + Diphosphate in the cytosol. Nucleoside triphosphate pyrophosphorylase (utp) (EC 3.6.1.8, 3.6.1.9), encoded by Avin_36950 or Avin_12680.
- Ammonium + ATP + UTP => 2 H+ + CTP + ADP + Phosphate in the cytosol. CTP synthase  NH3 (EC 6.3.4.2), encoded by Avin_38810.
- UTP + 4-Amino-5-hydroxymethyl-2-methylpyrimidine => H+ + 4-Amino-2-methyl-5-phosphomethylpyrimidine + UDP in the cytosol. Hydroxymethylpyrimidine kinase (UTP), encoded by Avin_09270.
- ATP + 2 D-Alanine <=> H+ + ADP + Phosphate + D-Alanyl-D-alanine in the cytosol. D-alanine-D-alanine ligase (reversible) (EC 6.3.2.4), encoded by Avin_13270.
- ATP + D-Alanyl-D-alanine + UDP-N-acetylmuramoyl-L-alanyl-D-glutamyl-L-lysine => H+ + ADP + Phosphate + UDP-N-acetylmuramoyl-L-alanyl-D-glutamyl-L-lysyl-D-alanyl-D-alanine in the cytosol. UDP N acetylmuramoyl L alanyl D glutamyl L lysyl D alanyl D alanine synthetase alpha glutamate (EC 6.3.2.10), encoded by Avin_13250.
- Undecaprenyl phosphate + UDP-N-acetylmuramoyl-L-alanyl-D-glutamyl-L-lysyl-D-alanyl-D-alanine => UMP + Undecaprenyl-diphospho-N-acetylmuramoyl-L-alanyl-D-glutamyl-L-lysyl-D-alanyl-D-alanine in the cytosol. Phospho N acetylmuramoyl pentapeptide transferase alpha glutamate (EC 2.7.8.13), encoded by Avin_12940.
- Pimeloyl-[acyl-carrier protein] + L-Alanine => 8-Amino-7-oxononanoate + CO2 + Acyl carrier protein in the cytosol. 8-amino-7-oxononanoate synthase (EC 2.3.1.47), encoded by Avin_05990.
- S-Adenosyl-L-methionine + 8-Amino-7-oxononanoate <=> 7,8-Diaminononanoate + S-Adenosyl-4-methylthio-2-oxobutanoate in the cytosol. Adenosylmethionine-8-amino-7-oxononanoate transaminase (EC 2.6.1.62), encoded by Avin_03210.
- ATP + 7,8-Diaminononanoate + CO2 => 3 H+ + ADP + Phosphate + Dethiobiotin in the cytosol. Dethiobiotin synthase (EC 6.3.3.3), encoded by Avin_45930.
- S-Adenosyl-L-methionine + Dethiobiotin + Sulfur => H+ + L-Methionine + 5'-Deoxyadenosine + Biotin in the cytosol. Biotin synthase (EC 2.8.1.6), encoded by Avin_05980.
- H+ + L-Alanine + Pimeloyl-CoA <=> 8-Amino-7-oxononanoate + CoA + CO2 in the cytosol. 8-amino-7-oxononanoate synthase (EC 2.3.1.47), encoded by Avin_05990.
- ATP + L-Alanine + TRNA(Ala) => Diphosphate + AMP + L-Alanyl-tRNA(Ala) in the cytosol. Alanyl-tRNA synthetase (EC 6.1.1.7), encoded by Avin_34460.
- NAD+ + L-Alanine + H2O => H+ + Ammonium + Pyruvate + NADH in the cytosol. L-alanine dehydrogenase (EC 1.4.1.1), encoded by Avin_05750.
- L-Cysteine + ATP + TRNA(Cys) => Diphosphate + AMP + L-Cysteinyl-tRNA(Cys) in the cytosol. Cysteinyl-tRNA synthetase (EC 6.1.1.15, 6.1.1.16), encoded by Avin_23530.
- L-Tyrosine + L-Cysteine + ATP + 1-deoxy-D-xylulose 5-phosphate => H+ + Diphosphate + L-Alanine + H2O + 4-Methyl-5-(2-phosphoethyl)-thiazole + AMP + CO2 + 4-Hydroxy-benzyl alcohol in the cytosol. Thiazole phosphate synthesis, encoded by Avin_06770 or (Avin_45840 and Avin_01630) or (Avin_40400 and Avin_02970 and Avin_01350 and Avin_02700) or (Avin_41450 and Avin_02980).
- L-Cysteine + ATP + D-4'-Phosphopantothenate => H+ + Diphosphate + AMP + N-((R)-4-Phosphopantothenoyl)-L-cysteine in the cytosol. 4'-Phosphopantothenate:L-cysteine ligase (EC 6.3.2, 6.3.2.5), encoded by Avin_02930.
- S-Adenosyl-L-methionine + L-Homocysteine => H+ + L-Methionine + S-Adenosyl-L-homocysteine in the cytosol. Homocysteine S-methyltransferase (EC 2.1.1, 2.1.1.10), encoded by Avin_13830 or Avin_29050.
- H+ + 2-Demethylmenaquinone 8 + NADPH => NADP+ + 2-Demethylmenaquinol 8 in the cytosol. NADPH Quinone Reductase (2-Demethylmenaquinone-8), encoded by Avin_46260.
- H2O + DUMP => Deoxyuridine + Phosphate in the cytosol. 5'-nucleotidase (dUMP) (EC 3.1.3.5, 3.1.3.89), encoded by Avin_38710.
- ATP + DUMP <=> ADP + DUDP in the cytosol. Uridylate kinase (dUMP) (EC 2.7.4.13, 2.7.4.4, 2.7.4.9), encoded by Avin_38970.
- ADP + Glutaredoxin (reduced) => DADP + H2O + Glutaredoxin (oxidized) in the cytosol. Ribonucleoside-diphosphate reductase (ADP) (glutaredoxin), encoded by (Avin_04690 and Avin_14040) or Avin_51040.
- Glutaredoxin (reduced) + GDP => DGDP + H2O + Glutaredoxin (oxidized) in the cytosol. Ribonucleoside-diphosphate reductase (GDP) (glutaredoxin), encoded by (Avin_04690 and Avin_14040) or Avin_51040.
- 2 Reduced glutathione + Arsenate => Arsenite + H2O + Oxidized glutathione in the cytosol. Arsenate reductase (EC 1.20.4.1), encoded by Avin_36820.
- 2 H+ + 4 Reduced glutathione + Selenite => Selenodiglutathione + 3 H2O + Oxidized glutathione in the cytosol. Selenate glutathione reductase, no gene assigned.
- H+ + Selenodiglutathione + NADPH => Reduced glutathione + NADP+ + Glutathiolselenolate in the cytosol. Selenate glutathione reductase II, no gene assigned.
- Glutathiolselenolate + NADPH => Reduced glutathione + NADP+ + Selenide in the cytosol. Selenate glutathione reductase III, no gene assigned.
- 2 Reduced glutathione + Hydrogen peroxide => 2 H2O + Oxidized glutathione in the cytosol. Glutathione peridoxase (EC 1.11.1.9), encoded by Avin_15450 or Avin_41100.
- 2 Reduced glutathione + 2-hydroxyethyldisulfide => 2 Mercaptoethanol + Oxidized glutathione in the cytosol. 2-hydroxyethyldisulfide reductase, encoded by Avin_05780 or Avin_21490.
- ATP + H2O + Selenide => Phosphate + AMP + Selenophosphate in the cytosol. Selenophosphate synthase (EC 2.7.9.3), encoded by Avin_10180.
- 2 H+ + 1-Pyrroline-5-carboxylate + NADPH => NADP+ + L-Proline in the cytosol. Pyrroline-5-carboxylate reductase (EC 1.5.1.2), encoded by Avin_03070.
- Ubiquinone-8 + L-Proline => H+ + Ubiquinol-8 + 1-Pyrroline-5-carboxylate in the cytosol. Proline dehydrogenase (q8), encoded by Avin_13950.
- L-Proline + FAD => H+ + FADH2 + 1-Pyrroline-5-carboxylate in the cytosol. Proline dehydrogenase (EC 1.5.-.-, 1.5.99.8), encoded by Avin_13950.
- ATP + L-Proline + TRNA(Pro) => Diphosphate + AMP + L-Prolyl-tRNA(Pro) in the cytosol. Prolyl-tRNA synthetase (EC 6.1.1.15), encoded by Avin_36750.
- O2 + 1,2-Dihydroxy-5-(methylthio)pent-1-en-3-one => 2 H+ + Formate + 2-keto-4-methylthiobutyrate in the cytosol. 1;2-dihydroxy-3-keto-5-methylthiopentene dioxygenase (EC 1.13.11.54), encoded by Avin_23790.
- NAD+ + H2O + Hypoxanthine => H+ + Xanthine + NADH in the cytosol. Hypoxanthine dehydrogenase (EC 1.17.1.4), encoded by Avin_22280 and Avin_22290.
- Xanthine + NAD+ + H2O => H+ + Urate + NADH in the cytosol. Xanthine dehydrogenase (EC 1.17.1.4), encoded by Avin_22280 and Avin_22290.
- Xanthine + 5-Phospho-alpha-D-ribose 1-diphosphate => Diphosphate + Xanthosine 5'-phosphate in the cytosol. Xanthine phosphoribosyltransferase (EC 2.4.2.22, 2.4.2.8), encoded by Avin_47930.
- Xanthosine 5'-phosphate + H2O => Xanthosine + Phosphate in the cytosol. 5'-nucleotidase (XMP) (EC 3.1.3.5), encoded by Avin_38710.
- Ammonium + ATP + Xanthosine 5'-phosphate => 2 H+ + Diphosphate + GMP + AMP in the cytosol. GMP synthase (EC 6.3.5.2), encoded by Avin_39720.
- 5-Phospho-alpha-D-ribose 1-diphosphate + Hypoxanthine => IMP + Diphosphate in the cytosol. Hypoxanthine phosphoribosyltransferase (Hypoxanthine) (EC 2.4.2.8), encoded by Avin_41350.
- NAD+ + IMP + H2O => H+ + Xanthosine 5'-phosphate + NADH in the cytosol. IMP dehydrogenase (EC 1.1.1.205), encoded by Avin_39730.
- IMP + H2O => Phosphate + Inosine in the cytosol. 5'-nucleotidase (IMP) (EC 3.1.3.5, 3.1.3.99), encoded by Avin_38710.
- Spermidine + S-Adenosylmethioninamine => H+ + 5-Methylthioadenosine + Spermine in the cytosol. Spermine synthase (EC 2.5.1.16, 2.5.1.22), encoded by Avin_23800.